iPC815: starch and sucrose metabolism
Organism: Yersinia pestis CO92
1 reaction and 1 gene.

1. Alpha-D-glucose cytidylyltransferase (G1PCTYT), EC 2.7.7.33
   CTP + D-Glucose 1-phosphate + H+ ⇌ CDP-glucose + Diphosphate  (cytosol)
   Genes: rfbF